MNXR178288: RXN-9091.c

Reaction: H2 (MNXM1108018) + dimeric urushiol peroxide (MNXM17301) = urushiol III (MNXM88618)
Not balanced or not checked.
Compounds:
- H2 (MNXM1108018; chebi:18276), H2, charge 0, SMILES [H][H]
- dimeric urushiol peroxide (MNXM17301; metacycM:CPD-9598), C42H58O5, charge 0, SMILES C/C=C\C=C\C=C\C(CCCCCCCC1=CC=CC(O)=C1O)OC(/C=C/C=C/C=C\C)CCCCCCCC1=C(O)C(O)=CC=C1
- urushiol III (MNXM88618; chebi:9909), C21H32O2, charge 0, SMILES CCC/C=C/C/C=C/CCCCCCCC1=CC=CC(O)=C1O

The same reaction in each source database:
- ModelSEED rxn28424 (RXN-9091.c): 2 Urushiol III = 2 H2 + 2 dimeric urushiol peroxide
